A lipid-related gene of Danio rerio (LIPID MAPS Proteome Database).

EC Number: 1.3.1.34
Catalytic Activity: Trans-2,3-didehydroacyl-CoA + NADP(+) = trans,trans-2,3,4,5-tetradehydroacyl-CoA + NADPH.
Function: Auxiliary enzyme of beta-oxidation. Participates in the degradation of unsaturated fatty enoyl-CoA esters having double bonds in both even- and odd-numbered positions in peroxisome. Catalyzes the NADP-dependent reduction of 2,4-dienoyl-CoA to yield trans-3-enoyl-CoA (By similarity). {ECO:0000250}.
Similarity: Belongs to the short-chain dehydrogenases/reductases (SDR) family. 2,4-dienoyl-CoA reductase subfamily. {ECO:0000305}.
Subcellular Location: Peroxisome {ECO:0000250}.
KEGG pathways: Peroxisome
GO function: 2,4-dienoyl-CoA reductase (NADPH) activity (ISS)
GO process: fatty acid metabolic process (IEA)
GO component: peroxisome (IEA)
Domains: Glucose/ribitol dehydrogenase; NAD(P)-binding domain; Short-chain dehydrogenase/reductase SDR

Name of this entry: decr2, 2,4-dienoyl CoA reductase 2, peroxisomal (Danio rerio).